Pathway figure: Proposed models for the release of apoptogenic proteins from the mitochondrial inter-membrane space mediating the mitochondrial death decision
Paper: VDAC1: from structure to cancer therapy. Varda Shoshan-Barmatz, et al. Front Oncol. 2012;2:164. PMC3516065, F4

Caption: Schematic representation of proposed models for the release of apoptogenic proteins from the mitochondrial inter-membrane space mediating the mitochondrial death decision. Different models explaining how OMM permeability changes during apoptosis induction, allowing the release of apoptogenic factors, such as Cyto c. (A) A permeability transition pore (PTP) provides the apoptogenic proteins release pathway. It is proposed that a large conductance pore-forming complex, the PTP, composed of VDAC at the OMM, ANT at the IMM and CypD in the matrix, allows apoptogenic protein release. (B) VDAC closure and OMM rupture serves as the cytochrome c release pathway. Prolonged VDAC closure leads to mitochondrial matrix swelling, OMM rupture, and hence, the appearance of a non-specific release pathway for apoptogenic proteins. (C) Bax activation followed by its oligomerization resulting in OMM permeabilization. Upon apoptosis induction, Bax became associated with mitochondria as a large oligomer/complex, forming a Cyto c-conducting channel in the OMM. (D) A pore formed by oligomerized forms of Bax and Bak after their activation by tBID. BH3-only proteins (e.g., Bid) induce oligomerization of Bax/Bak on the OMM, resulting in Bax activation and OMM permeabilization. (E) MAC as the release pathway. The mitochondrial apoptosis-induced channel, MAC, is a high-conductance channel that forms during early apoptosis and is a putative cytochrome c release channel. MAC formation occurs without loss of outer membrane integrity and depolarization. Members of the Bcl-2 family of proteins regulate apoptosis by controlling the formation of MAC. (F) A Bax- and VDAC-based hetero-oligomer mediates cytochrome c release. The interaction of pro-apoptotic proteins (Bax/Bak) with VDAC forms a cytochrome c release pathway. (G) A lipid channel formed by the lipid, ceramide. Ceramides were shown to induce apoptosis via direct action on mitochondria. A self-assembled ceramide channel is proposed to act as the apoptotic protein release pathway. (H) Oligomeric VDAC1 as a channel for the release of apoptotic proteins. A protein-conducting channel is formed within a VDAC1 homo-oligomer. VDAC1 oligomerization thus functions in mitochondria-mediated apoptosis (see VDAC1 Oligomerization and Release of Cytochrome c). The dynamic equilibrium between VDAC monomeric and oligomeric states can be regulated by various factors, such as Ca2+, oxidative stress and cytochrome c.
